Pathway: hyaluronan biosynthesis
Organism: Rattus norvegicus (Rat)

Class: Glycan biosynthesis

Member: Hyaluronan synthase 2, gene Has2, UniProt O35776, EC 2.4.1.212
  [hyaluronan](n) + UDP-N-acetyl-alpha-D-glucosamine => N-acetyl-beta-D-glucosaminyl-(1->4)-[hyaluronan](n) + UDP + H(+) [RHEA:20465]
  N-acetyl-beta-D-glucosaminyl-(1->4)-[hyaluronan](n) + UDP-alpha-D-glucuronate => [hyaluronan](n+1) + UDP + H(+) [RHEA:12528]
  Cofactors: Mg(2+)
  Location: Cell membrane; Multi-pass membrane protein. Endoplasmic reticulum membrane; Multi-pass membrane protein. Vesicle. Golgi apparatus membrane; Multi-pass membrane protein. Lysosome
  Evidence for the pathway: by similarity
